A drug

## Properties
- Formula: C20H15ClF3N5. HCl
- Exact mass: 453.0735
- Mol weight: 454.27

## Efficacy
- Antineoplastic, Macrophage colony-stimulating factor receptor antagonist

## Targets
- CSF1R (FMS, CD115)
- KIT (CD117)
- FLT3* (CD135) [HSA_VAR:2322v2]

## Pathways of the targets
- MAPK signaling pathway (hsa04010)
- Cytokine-cytokine receptor interaction (hsa04060)
- PI3K-Akt signaling pathway (hsa04151)
- Osteoclast differentiation (hsa04380)
- Pathways in cancer (hsa05200)

## Metabolism
- Enzyme: CYP3A4, UGT1A4

## Class
- Metabolizing enzyme substrate
- DG01633  CYP3A/CYP3A4 substrate
- DG02913  CYP3A4 substrate
- DG02924  UGT substrate
- DG03182  UGT1A4 substrate

Name of this drug: Pexidartinib hydrochloride (JAN/USAN)
KEGG drug D11271
Also called: Turalio (TN)

## Classification
- Anatomical Therapeutic Chemical (ATC) classification > L ANTINEOPLASTIC AND IMMUNOMODULATING AGENTS > L01 ANTINEOPLASTIC AGENTS > L01E PROTEIN KINASE INHIBITORS > L01EX Other protein kinase inhibitors > L01EX15 Pexidartinib
- USP drug classification > Antineoplastics > Molecular Target Inhibitors > Multitargeted Kinase Inhibitors, CSF1R > Pexidartinib
- Drug groups > Metabolizing enzyme substrate > DG01633  CYP3A/CYP3A4 substrate > DG02913  CYP3A4 substrate > DG02960  Pexidartinib
- Drug groups > Metabolizing enzyme substrate > DG02924  UGT substrate > DG03182  UGT1A4 substrate > DG02960  Pexidartinib
- Target-based classification of drugs > Protein kinases > Receptor tyrosine kinases (RTK) > PDGFR family > KIT (CD117)
- Target-based classification of drugs > Protein kinases > Receptor tyrosine kinases (RTK) > PDGFR family > FLT3* (CD135) [HSA_VAR:2322v2]
- Target-based classification of drugs > Signaling molecules and receptors > Cytokine receptors > CSF and other factor receptors > CSF1R (FMS, CD115)
- New drug approvals in the USA [br08319.html] > New molecular entities and new therapeutic biological products
- New drug approvals in the USA, Europe and Japan [br08328.html] > Approval dates by FDA, EMA and PMDA
- Drug metabolizing enzymes and transporters [br08309.html] > Drug metabolizing enzymes

## Comment
- Treatment of tenosynovial giant cell tumor
- ATC code: L01EX15
- Chemical structure group: DG02960
- Product (DG02960): D11271<US>

## Cross-references
- CAS: 2040295-03-0
- PubChem: 384585249
